Pathway figure: Targeting programmed cell death in metabolic dysfunction-associated fatty liver disease (MAFLD): a promising new therapy
Paper: Targeting programmed cell death in metabolic dysfunction-associated fatty liver disease (MAFLD): a promising new therapy. Jianan Zhao, et al. Cell Mol Biol Lett. 2021;26:17. PMC8103580, F1
Automatic matches of the figure's words to Homo sapiens gene names (unchecked): FAS, FADD, CAD, ENDOG, XIAP, HTRA2, BID, APAF1, BCL2, BAX, CTSD
Automatic matches of the figure's words to Mus musculus gene names (unchecked): Fasl, Fas, Fadd, Cad, Endog, Xiap, Htra2, Bid, Apaf1, Bcl2, Bax, Ctsd

Caption: Mechanism of apoptosis. (1) After Fas and FasL are combined in the death receptor pathway, they recruit molecules, such as FADD, and activate caspase cascade reactions, including activation of caspase 8, caspase 3 and caspase 7. Caspase 8 activation can be blocked by C-FLIP. Then, caspase 3 and caspase 7 continue to cleave cell substrates, such as ICAD, and trigger apoptosis. (2) Caspase 3 and caspase 7 in the death receptor pathway may activate caspase 6 to cleave Bid into tBid, which is transferred to the mitochondria and induces the release of cytochrome c (cytc), AIF, Smac/DIABLO, Omi/HtrA2, etc. Cytc activates caspase 9, APAF1, etc. to cause apoptosis, and the other three inhibit the XIAP survival protein to promote apoptosis. (3) AIF translocation from the mitochondria to the nucleus may interact with EndoG to trigger DNA degradation and apoptosis. P53 induces apoptosis by transactivating the expression of various proapoptotic proteins. (4) Lysosomal permeabilization induces apoptosis through the release of ctsB and ctsD to activate the mitochondrial pathway. (5) Dysfunction of the endoplasmic reticulum leads to UPR-induced apoptosis by activating caspase 12, 9 and 3
